MNXR127176: long-chain-alcohol O-fatty-acyltransferase

Reaction: hexadecanoyl-CoA (MNXM1106160) + hexadecan-1-ol (MNXM1370881) = CoA (MNXM727276) + hexadecanyl hexadecanoate (MNXM9612)
Mass and charge balanced.
Compounds:
- hexadecanoyl-CoA (MNXM1106160; chebi:57379), C37H62N7O17P3S, charge -4, SMILES CCCCCCCCCCCCCCCC(=O)SCCNC(=O)CCNC(=O)[C@H](O)C(C)(C)COP(=O)([O-])OP(=O)([O-])OC[C@H]1O[C@@H](N2C=NC3=C2N=CN=C3N)[C@H](O)[C@@H]1OP(=O)([O-])[O-]
- hexadecan-1-ol (MNXM1370881; chebi:16125), C16H34O, charge 0, SMILES CCCCCCCCCCCCCCCCO
- CoA (MNXM727276; chebi:57287), C21H32N7O16P3S, charge -4, SMILES CC(C)(COP(=O)([O-])OP(=O)([O-])OC[C@H]1O[C@@H](N2C=NC3=C2N=CN=C3N)[C@H](O)[C@@H]1OP(=O)([O-])[O-])[C@@H](O)C(=O)NCCC(=O)NCCS
- hexadecanyl hexadecanoate (MNXM9612; chebi:75584), C32H64O2, charge 0, SMILES CCCCCCCCCCCCCCCCOC(=O)CCCCCCCCCCCCCCC
EC numbers: 2.3.1.75 (long-chain-alcohol O-fatty-acyltransferase)

The same reaction in each source database:
- Rhea 38167: hexadecan-1-ol + hexadecanoyl-CoA = hexadecyl hexadecanoate + CoA
- SABIO-RK 11557: Palmitoyl-CoA + 1-Hexadecanol = Coenzyme A + 1-Hexadecyl hexadecanoate
